Regulon: AT4G28140 regulon
Species: Arabidopsis thaliana
Database: AGRIS AtRegNet
Regulator gene: Integrase-type DNA-binding superfamily protein

Targets (3):
- REV (AT5G60690), Homeobox-leucine zipper family protein / lipid-binding START domain-containing protein: direct, Taylor-Teeples et al. 2014, PMID 25533953
- BLH3 (AT1G75410), BEL1-like homeodomain 3: direct, Taylor-Teeples et al. 2014, PMID 25533953
- CCoAOMT1 (AT4G34050), S-adenosyl-L-methionine-dependent methyltransferases superfamily protein: direct, Taylor-Teeples et al. 2014, PMID 25533953
